# DeoR regulon

Organism: Proteus mirabilis HI4320
Source: RegPrecise 3
Regulator type: Transcription factor
Regulation mode: repressor
Size: 7 genes in 3 operons
Method: comparative genomics reconstruction; positions are relative to the first gene's start codon

Regulated operons:
Operon deoC-deoA-deoB-deoD
  Sites: TGTGATTCTGATCACA at -302 (score 4.3); TTTTATTATTGTGACA at -259 (score 4)
  deoC (PMI2416): deoxyribose-phosphate aldolase
  deoA (PMI2415): thymidine phosphorylase
  deoB (PMI2414): phosphopentomutase
  deoD (PMI2413): purine-nucleoside phosphorylase
Operon deoC2-deoR
  Sites: TGTTAGAATAGTTACA at -146 (score 5.4); TGTTATTTAAATATCA at -105 (score 4.5); TGTTGCCAAACTAACA at -54 (score 4.8)
  deoC2 (PMI3512): deoxyribose-phosphate aldolase
  deoR (PMI3511): transcriptional repressor for deoxyribose operon
Operon nupC
  Site: TGTGACAATAATCACA at -77 (score 5)
  nupC (PMI1822): nucleoside transporter, NUP family

Biological process: Deoxyribonucleoside utilization
Regulator family: DeoR
Regulator locus tag: PMI3511
Regulog: DeoR - Enterobacteriales
